USP34: pathway-derived functional interactions
Reactome functional interaction network. Organism: Homo sapiens.

- USP34 acts on [catalysis] AXIN1, AXIN2, RNF146, TNKS, TNKS2.